NOP10: innate immunity interactions
Curated in InnateDB. Organism: Homo sapiens.

BMI1 interacts with NOP10 (physical association). coimmunoprecipitation, epithelial cell, prostate gland, PMID 24457600; affinity chromatography technology, PMID 24457600
NOP10 interacts with TNIP1 (physical association). coimmunoprecipitation, epithelial cell, cervical cancer cell line, PMID 16601202
ZC3H3 interacts with NOP10 (physical association). anti bait coimmunoprecipitation, epithelial cell, embryonic kidney cell line, PMID 26186194